EC 5.1.2.5: tartrate epimerase

Class: Isomerases (EC 5.-.-.-) > Racemases and epimerases (EC 5.1.-.-) > Acting on hydroxy acids and derivatives (EC 5.1.2.-)
Reaction catalysed:
- (2R,3R)-tartrate = (2R,3S)-tartrate
Rhea reactions: (2R,3R)-tartrate = (2R,3S)-tartrate (RHEA:22212)
